Pathway: tRNA-queuosine biosynthesis
Organism: Buchnera aphidicola subsp. Acyrthosiphon pisum (strain 5A)

Class: tRNA modification

Member: S-adenosylmethionine:tRNA ribosyltransferase-isomerase, gene queA (BUAP5A_130), UniProt B8D8T3, EC 2.4.99.17
  7-aminomethyl-7-carbaguanosine(34) in tRNA + S-adenosyl-L-methionine = epoxyqueuosine(34) in tRNA + adenine + L-methionine + 2 H(+) [RHEA:32155]
  Location: Cytoplasm
  Evidence for the pathway: by sequence model
Member: Queuine tRNA-ribosyltransferase, gene tgt (BUAP5A_131), UniProt B8D8T4, EC 2.4.2.29
  7-aminomethyl-7-carbaguanine + guanosine(34) in tRNA = 7-aminomethyl-7-carbaguanosine(34) in tRNA + guanine [RHEA:24104]
  Cofactors: Zn(2+)
  Evidence for the pathway: by sequence model
